MNXR108397: epsilon-caprolactone lactonohydrolase

Reaction: 6-hydroxyhexanoate + H(+) = hexano-6-lactone + H2O
Mass and charge balanced.
EC numbers: 3.1.1; 3.1.1.-; 3.1.1.17 (gluconolactonase); 3.1.1.83 (monoterpene epsilon-lactone hydrolase)

The same reaction in each source database:
- KEGG R03751 (epsilon-caprolactone lactonohydrolase): epsilon-Caprolactone + H2O <=> 6-Hydroxyhexanoic acid
- MetaCyc 6-HEXANOLIDE-HYDROLYSIS-RXN (6-hexanolide hydrolysis): epsilon-caprolactone + H2O => H+ + 6-hydroxyhexanoate
- Rhea 69048: hexano-6-lactone + H2O = 6-hydroxyhexanoate + H(+)
- ModelSEED rxn02663 (epsilon-Caprolactone lactonohydrolase; 6-hexanolide hydrolysis; R03751): H2O + 2-Oxepanone = H+ + 6-Hydroxyhexanoate
